Compound: 1,1,2-Triphenylpropane
KEGG compound C14278

## Properties
* Formula: C21H20
* Exact mass: 272.1565
* Mol weight: 272.38

## Cross-references
* CAS: 94871-36-0
* PubChem: 17395278
* ChEBI: 34028
* NIKKAJI: J2.788.252H
